Automatic matches of the figure's words to Homo sapiens gene names (unchecked): MTOR, E2F1, POLI

Caption: mRNA translation stress feedback to ribosome biogenesis and cell proliferation. Ribosome biogenesis and mRNA translation are large metabolic processes promoting the cellular growth and proliferation. Growth factors trigger the signaling cascades which induce RiBi via c-Myc and cell proliferation by activating the CDKs, E2F1, and cyclins (indicated with black arrows). In the case of dysfunctional mRNA translation (red box), stress signals from polysomes activate PI3Kδ and trigger a novel signaling pathway (indicated with green arrows) independent of AKT and mTOR, resulting in increased translation of E2F1 mRNA. The newly synthesized active E2F1, in turn, stimulates the downstream transcription targets c-Myc and cyclins to induce ribosome biogenesis and cell proliferation. Idelalisib/CAL-101 is a selective inhibitor of PI3Kδ (indicated with red T-bar). This novel signaling pathway provides the essential cellular feedback response to mRNA translation stress and its synchronization with ribosome biogenesis and cell proliferation.
Paper: Translation Stress Regulates Ribosome Synthesis and Cell Proliferation. Sivakumar Vadivel Gnanasundram, et al. Int J Mol Sci. 2018 Dec;19(12):3757. PMC6321632, Figure 2
Pathway figure: mRNA translation stress feedback to ribosome biogenesis and cell proliferation
